RHEA:54512: 9,13-epoxylabda-14-ene synthase

Enzyme classification: EC 4.2.3.189, 9,13-epoxylabda-14-ene synthase
Equation: peregrinol diphosphate = (13R)-9,13-epoxylabd-14-ene + diphosphate
Left side:
- peregrinol diphosphate [peregrinol diphosphate(3−)]: CHEBI:138232; formula C20H35O8P2, charge -3; SMILES C/C(=C\COP(=O)([O-])OP(=O)([O-])[O-])CC[C@@]1(O)[C@H](C)CC[C@H]2C(C)(C)CCC[C@@]21C
Right side:
- (13R)-9,13-epoxylabd-14-ene [9,13(R)-epoxylabd-14-ene]: CHEBI:138233; formula C20H34O, charge 0; SMILES C=C[C@@]1(C)CC[C@@]2(O1)[C@H](C)CC[C@H]1C(C)(C)CCC[C@@]12C
- diphosphate [diphosphate(3−)]: CHEBI:33019; formula HO7P2, charge -3; SMILES O=P([O-])([O-])OP(=O)([O-])O
Reaction SMILES (left to right): [H][C@@]12CC[C@@H](C)[C@](O)(CC/C(C)=C/COP(=O)([O-])OP(=O)([O-])[O-])[C@@]1(C)CCCC2(C)C>>[H][C@@]12CC[C@@H](C)[C@]3(CC[C@](C)(C=C)O3)[C@@]1(C)CCCC2(C)C.O=P([O-])([O-])OP(=O)([O-])O
Status: approved, chemically balanced.
Gene Ontology function: GO:0106239 9,13-epoxylabda-14-ene synthase activity
Cross-references: MetaCyc RXN-18976; KEGG R11856

Enzymes curated in Swiss-Prot (2 proteins, 2 organisms):
- Marrubium vulgare (White horehound): ELS, 9,13-epoxylabda-14-ene synthase, chloroplastic (A0A075FBG7; experimental; PMID:24990389)
- Vitex agnus-castus (Chaste tree): TPS2, Class I diterpene synthase 2, chloroplastic (A0A2K9RFZ2; physiological direction left-to-right; experimental; PMID:29315936)

Literature: PMID:24990389, PMID:29315936
